Curated chemical-gene interactions, Comparative Toxicogenomics Database
Organism: Homo sapiens

Effects on cell and tissue processes:
- the compound affects the reaction [methylmercuric chloride affects cellular calcium ion homeostasis], in Stem Cells, Motor Neurons, Cells, Cultured (PMID 32991939)

Compound: 1-naphthylacetylspermine (MeSH C067506)
